Kinetic measurements of one enzymatic reaction
Sus scrofa: pyruvate dehydrogenase (acetyl-transferring) (EC 1.2.4.1), PDHA1 (P29804). Source: Mammalian alpha-keto acid dehydrogenase complexes. IV. Substrate specificities and kinetic properties of the pig heart pyruvate and 2-oxyoglutarate dehydrogenase complexes (PMID 5812959).
  - forward direction; tissue heart muscle; cofactor Thiamine diphosphate; 37 °C; concentration(Thiamine diphosphate) 0.000143 M, Km(4-Methyl-2-oxopentanoate) 0.043 M, concentration(Hexacyanoferrate(III)) 0.0179 M
  - forward direction; tissue heart muscle; cofactor Thiamine diphosphate; 37 °C; Km(4-Methyl-2-oxopentanoate) 0.032 M, concentration(Hexacyanoferrate(III)) 0.0179 M, concentration(Thiamine diphosphate) 0.000143 M

Reaction: H2O + 4-Methyl-2-oxopentanoate + 2 Hexacyanoferrate(III) <-> 2 H+ + CO2 + 2 Hexacyanoferrate(II) + Isovaleric acid (SABIO-RK)